3,4,3',4'-tetrachlorobiphenyl
Fundulus heteroclitus, Comparative Toxicogenomics Database, MeSH C028451

3,4,3',4'-tetrachlorobiphenyl results in decreased activity of protein:
- ENO, GAPDH, GPI, PGK, PGM1, TPI1 (PMID 15556062)
